Ras signaling pathway; MAPK signaling pathway
Organism: Homo sapiens
Source: CPAD, pathway category

Members (11):
- ALK, EGFR, HNRNPA2B1, LGALS3BP, LOXL1, LOXL4, MIF, PTK2, PTPN11, RACK1, RASAL1